D-alanine degradation in Yersinia pestis bv. Antiqua (strain Angola)

Class: Amino-acid degradation

Sub-pathway: NH(3) and pyruvate from D-alanine
Step 1 of 1: D-amino acid dehydrogenase, gene dadA (YpAngola_A2361), UniProt A9R9D3, EC 1.4.99.-
  a D-alpha-amino acid + A + H2O = a 2-oxocarboxylate + AH2 + NH4(+) [RHEA:18125]
  Cofactors: FAD
